tissue factor pathway inhibitor 2
KEGG ortholog K23087
Symbol: TFPI2

## Functional classification
- KEGG Orthology (KO) > Brite Hierarchies > Protein families: metabolism > Peptidases and inhibitors
- Peptidases and inhibitors > Peptidase inhibitors > Family I2: Kunitz - BPTI family

## Genes in model organisms
- Homo sapiens (human): TFPI2
- Mus musculus (house mouse): Tfpi2
- Rattus norvegicus (rat): Tfpi2
- Danio rerio (zebrafish): tfpi2

## Cross-references
- GO: 0004867

## References
- Miyagi Y et al. cDNA cloning and mRNA expression of a serine proteinase inhibitor secreted by cancer cells: identification as placental protein 5 and tissue factor pathway inhibitor-2. J Biochem 116:939-42 (1994) PMID:7896752
